molybdenum cofactor biosynthesis

Organism: Escherichia coli K-12 MG1655
Source: EcoCyc 27.1

Identifier: PWY-8171
Synonyms: moco biosynthesis; molybdopterin biosynthesis
Pathway class: Molybdenum Cofactor Biosynthesis
Linked pathways: molybdopterin -> molybdopterin biosynthesis; MoO2-molybdopterin cofactor -> bis(guanylyl molybdenum cofactor) biosynthesis -> guanylyl molybdenum cofactor biosynthesis -> cytidylyl molybdenum cofactor biosynthesis; MoO2-molybdopterin cofactor -> bis(guanylyl molybdenum cofactor) biosynthesis -> cytidylyl molybdenum cofactor biosynthesis -> guanylyl molybdenum cofactor biosynthesis

Reactions in order:
1. ATP [in] + molybdate [out] + H2O [in] => ADP [in] + phosphate [in] + molybdate [in] + H+ [in] (EC 7.3.2.5; ABC-19-RXN; location: inner membrane (sensu Gram-negative Bacteria))
   enzyme: molybdate ABC transporter, encoded by cysP (b2425) + cysU (b2424) + cysW (b2423) + cysA (b2422), cysA (b2422) + cysU (b2424) + cysW (b2423) + sbp (b3917); evidence: experimental, PMID 7665461
   enzyme: transport of molybdate, encoded by modA (b0763) + modB (b0764) + modC (b0765); Km molybdate 0.045 µM; evidence: computational, experimental, PMID 8564363, 7665460
2. H+ + molybdopterin + ATP => molybdopterin adenine dinucleotide + diphosphate (EC 2.7.7.75; RXN-8344)
   enzyme: molybdopterin adenylyltransferase, encoded by mog (b0009); cofactors: Mg2+; evidence: experimental, PMID 15632135
3. molybdopterin adenine dinucleotide + molybdate + H+ => MoO2-molybdopterin cofactor + AMP + H2O (EC 2.10.1.1; RXN-8348)
   enzyme: molybdopterin molybdotransferase, encoded by moeA (b0827); evidence: experimental, PMID 15632135, 12420167, 17198377
   follows step 1

Genes (10): cysP, cysU, cysW, cysA, modA, modB, modC, sbp, mog, moeA
